MNXR111219: reaction in the MetaNetX namespace

Reaction: UDP + G11136 = G00025 + UDP-D-galactose
Not balanced or not checked.
Compounds:
- UDP (MNXM1102130; keggG:G10619)
- G11136 (MNXM13335; keggG:G11136)
- G00025 (MNXM739585; keggG:G00025)
- UDP-D-galactose (MNXM741191; keggG:G10609)
EC numbers: 2.4.1.-

The same reaction in each source database:
- KEGG R07617: UDP-D-galactose + G00025 <=> UDP + G11136
